Organism: Bos taurus
Type: enzyme
General function: Involved in adrenocorticotropin receptor activity
Specific function: Receptor for corticotropin (ACTH). This receptor is mediated by G proteins which activate adenylate cyclase (cAMP).

Pathways:
Corticotropin Activation of Cortisol Production (SMP0108167)

Associated metabolites:
Adenosine monophosphate

Protein: Adrenocorticotropic hormone receptor (gene MC2R, UniProt P34974, BMDBP01823)